Organism: Shewanella baltica (strain OS185)

Sub-pathway: 1,4-dihydroxy-2-naphthoate from chorismate
Step 2 of 7: 2-succinyl-5-enolpyruvyl-6-hydroxy-3-cyclohexene-1-carboxylate synthase, gene menD (Shew185_4157), UniProt A6WTY4, EC 2.2.1.9
  isochorismate + 2-oxoglutarate + H(+) = 5-enolpyruvoyl-6-hydroxy-2-succinyl-cyclohex-3-ene-1-carboxylate + CO2 [RHEA:25593]
  Cofactors: Mg(2+), Mn(2+), thiamine diphosphate
  Function: Catalyzes the thiamine diphosphate-dependent decarboxylation of 2-oxoglutarate and the subsequent addition of the resulting succinic semialdehyde-thiamine pyrophosphate anion to isochorismate to yield 2-succinyl-5-enolpyruvyl-6-hydroxy-3-cyclohexene-1-carboxylate (SEPHCHC).
  Evidence for the pathway: by sequence model

Pathway: 1,4-dihydroxy-2-naphthoate biosynthesis (quinol/quinone metabolism) in Shewanella baltica (strain OS185).
